Organism: Homo sapiens

Complexes listed under this subunit:
[this subunit] x2, TBC1D23 x2 [PDB; PDB:8qqf]

Subunit: STX16